COQ1 (SGD:S000000207)
Organism: Saccharomyces cerevisiae S288C
Type: Gene Ontology causal activity model

Annotated activities:
- COQ1 has heptaprenyl diphosphate synthase activity [PMID 9708911]
- COQ1 acts in ubiquinone biosynthetic process [PMID 9708911]
Other statements:
- COQ1 (located in mitochondrion) [PMID 10760477]